Pathway: tetrahydrofolate interconversion
Organism: Bacillus licheniformis (strain ATCC 14580 / DSM 13 / JCM 2505 / CCUG 7422 / NBRC 12200 / NCIMB 9375 / NCTC 10341 / NRRL NRS-1264 / Gibson 46)

Class: One-carbon metabolism

Member: Formate--tetrahydrofolate ligase, gene fhs (BLi02328), UniProt Q65IA6, EC 6.3.4.3
  (6S)-5,6,7,8-tetrahydrofolate + formate + ATP = (6R)-10-formyltetrahydrofolate + ADP + phosphate [RHEA:20221]
  Evidence for the pathway: by sequence model
Member: Bifunctional protein FolD, gene folD (BLi02602), UniProt Q65HI8, EC 1.5.1.5, 3.5.4.9
  (6R)-5,10-methylene-5,6,7,8-tetrahydrofolate + NADP(+) = (6R)-5,10-methenyltetrahydrofolate + NADPH [RHEA:22812]
  (6R)-5,10-methenyltetrahydrofolate + H2O = (6R)-10-formyltetrahydrofolate + H(+) [RHEA:23700]
  Evidence for the pathway: by sequence model
Member: Serine hydroxymethyltransferase, gene glyA (BLi03935), UniProt Q65DW5, EC 2.1.2.1
  (6R)-5,10-methylene-5,6,7,8-tetrahydrofolate + glycine + H2O = (6S)-5,6,7,8-tetrahydrofolate + L-serine [RHEA:15481]
  Cofactors: pyridoxal 5'-phosphate
  Location: Cytoplasm
  Evidence for the pathway: by sequence model
